# BCAR1-PTK2-SRC complex

Organism: Homo sapiens
Source: CORUM
Cell line: human HEK293 epithelial cells
Purification: coimmunoprecipitation; far western blotting
Reference: PMID 9148935

Focal adhesion kinase FAK overexpression enhances ras-dependent integrin signaling to ERK2/mitogen-activated protein kinase through interactions with and activation of c-Src. Multiple signaling pathways are activated upon the formation of an FAK-Src complex, and several of these can lead to Ras-dependent ERK2 mitogen-activated protein kinase activation. (PMID: 9148935).

Subunits (3):
- BCAR1 (BCAR1 scaffold protein, Cas family member): Breast cancer anti-estrogen resistance protein 1
- SRC (SRC proto-oncogene, non-receptor tyrosine kinase): Proto-oncogene tyrosine-protein kinase Src
- PTK2 (protein tyrosine kinase 2): Focal adhesion kinase 1

Synonyms: CAS-SRC-FAK complex
Functions: protein tyrosine kinase activity; focal adhesion; cell surface receptor protein tyrosine kinase signaling pathway; protein tyrosine kinase binding; regulation of integrin-mediated signaling pathway
Drugs: The clinically approved drugs both, dasatinib and bosutinib, are Src/Abl kinase inhibitor drugs and induce anti-inflammatory macrophages by inhibiting the salt-inducible kinases (PMID: 24692691; 25351958). Dasatinib potently inhibits the proliferation of many Triple-negative breast cancer (TNBC) cell lines. Bosutinib reduced the efficacy of Dasatinib in triple-negative breast cancer cell lines (PMID: 24692691). Lorlatinib, a tyrosine kinase inhibitor and ROS1 inhibitor, impacts focal adhesion signaling (PMID: 37848034).
